MNXR201193: reaction in the MetaNetX namespace

Reaction: glycoursodeoxycholate (MNXM162410) + NADP(+) (MNXM5) = H(+) (MNXM1) + NADPH (MNXM738702) + 7-oxoglycolithocholate (MNXM745352)
Mass and charge balanced.
Compounds:
- glycoursodeoxycholate (MNXM162410; chebi:132030), C26H42NO5, charge -1, SMILES C[C@H](CCC(=O)NCC(=O)[O-])[C@H]1CC[C@H]2[C@@H]3[C@@H](O)C[C@@H]4C[C@H](O)CC[C@]4(C)[C@H]3CC[C@]12C
- NADP(+) (MNXM5; chebi:58349), C21H25N7O17P3, charge -3, SMILES NC(=O)C1=CC=C[N+]([C@@H]2O[C@H](COP(=O)([O-])OP(=O)([O-])OC[C@H]3O[C@@H](N4C=NC5=C4N=CN=C5N)[C@H](OP(=O)([O-])[O-])[C@@H]3O)[C@@H](O)[C@H]2O)=C1
- H(+) (MNXM1; mnx:PROTON), H, charge 1, SMILES [H+]
- NADPH (MNXM738702; chebi:57783), C21H26N7O17P3, charge -4, SMILES NC(=O)C1=CN([C@@H]2O[C@H](COP(=O)([O-])OP(=O)([O-])OC[C@H]3O[C@@H](N4C=NC5=C4N=CN=C5N)[C@H](OP(=O)([O-])[O-])[C@@H]3O)[C@@H](O)[C@H]2O)C=CC1
- 7-oxoglycolithocholate (MNXM745352; chebi:137818), C26H40NO5, charge -1, SMILES C[C@H](CCC(=O)NCC(=O)[O-])[C@H]1CC[C@H]2[C@@H]3C(=O)C[C@@H]4C[C@H](O)CC[C@]4(C)[C@H]3CC[C@]12C

The same reaction in each source database:
- Rhea 68976: glycoursodeoxycholate + NADP(+) = 7-oxoglycolithocholate + NADPH + H(+)
